Case Report: Progressive Cholestasis: Severe Phenotype of MEGDEL Syndrome With SATB2-Associated Syndrome
Case Report: Progressive Cholestasis: Severe Phenotype of MEGDEL Syndrome With SATB2-Associated Syndrome. Yajie Su, et al. Front Pediatr. 2021;9:713458. PMC8517520, F3

Several metabolic pathways involved in this case. The green font represents the leucine metabolic pathway; the purple font represents the fatty acid metabolic pathway; the black font represents the glucose metabolic pathway; and the yellow font represents the cholesterol metabolic pathway. The red arrows indicate an increase, whereas the green arrows indicate a decrease.
